Rocuronium bromide (JAN/USP/INN)
KEGG drug D00765
Also called: Zemuron (TN)

## Properties
  Formula: C32H53N2O4. Br
  Exact mass: 608.3189
  Mol weight: 609.68

## Efficacy
  Skeletal muscle relaxant, Neuromuscular blocking agent, Muscarinic acetylcholine receptor antagonist

## Pathways of the targets
  Neuroactive ligand-receptor interaction (hsa04080)
  Cholinergic synapse (hsa04725)

## Class
  Musculo-skeletal system agent
  DG02029  Muscle relaxant
  DG01696  Peripherally-acting muscle relaxant
  DG03117  Nondepolarizing neuromuscular blocking agent
  DG01742  Quaternary ammonium compound type muscle relaxant

## Products
  ROCURONIUM (Bryant Ranch Prepack), ROCURONIUM (Fresenius Kabi USA), ROCURONIUM (Fresenius Kabi USA), ROCURONIUM (Fresenius Kabi USA), ROCURONIUM (Medical Purchasing Solutions), ROCURONIUM (Phlow Corporation), ROCURONIUM (Piramal Critical Care), ROCURONIUM BROMIDE (BE Pharmaceuticals), ROCURONIUM BROMIDE (Baxter Healthcare Corporation), ROCURONIUM BROMIDE (Caplin Steriles Limited), ROCURONIUM BROMIDE (Civica), ROCURONIUM BROMIDE (Eugia US LLC), ROCURONIUM BROMIDE (Gland Pharma Limited), ROCURONIUM BROMIDE (HF Acquisition Co LLC), ROCURONIUM BROMIDE (HF Acquisition Co LLC), ROCURONIUM BROMIDE (HF Acquisition Co LLC), ROCURONIUM BROMIDE (HF Acquisition Co LLC), ROCURONIUM BROMIDE (HF Acquisition Co LLC), ROCURONIUM BROMIDE (HF Acquisition Co LLC), ROCURONIUM BROMIDE (Hikma Pharmaceuticals USA), ROCURONIUM BROMIDE (Hospira), ROCURONIUM BROMIDE (Hospira), ROCURONIUM BROMIDE (Hospira), ROCURONIUM BROMIDE (Hospira), ROCURONIUM BROMIDE (Lifestar Pharma LLC), ROCURONIUM BROMIDE (Medical Purchasing Solutions), ROCURONIUM BROMIDE (Medical Purchasing Solutions), ROCURONIUM BROMIDE (Medical Purchasing Solutions), ROCURONIUM BROMIDE (Medical Purchasing Solutions), ROCURONIUM BROMIDE (Medical Purchasing Solutions), ROCURONIUM BROMIDE (Medical Purchasing Solutions), ROCURONIUM BROMIDE (Medical Purchasing Solutions), ROCURONIUM BROMIDE (Medical Purchasing Solutions), ROCURONIUM BROMIDE (Meitheal Pharmaceuticals), ROCURONIUM BROMIDE (Mylan Institutional LLC), ROCURONIUM BROMIDE (ProPharma Distribution), ROCURONIUM BROMIDE (ProPharma Distribution), ROCURONIUM BROMIDE (STERISCIENCE SPECIALTIES PRIVATE LIMITED), ROCURONIUM BROMIDE (Sagent Pharmaceuticals), ROCURONIUM BROMIDE (Sandoz), ROCURONIUM BROMIDE (Solco Healthcare US), ROCURONIUM BROMIDE (XGen Pharmaceuticals DJB)

## Classification
  Anatomical Therapeutic Chemical (ATC) classification > M MUSCULO-SKELETAL SYSTEM > M03 MUSCLE RELAXANTS > M03A MUSCLE RELAXANTS, PERIPHERALLY ACTING AGENTS > M03AC Other quaternary ammonium compounds > M03AC09 Rocuronium bromide
  Therapeutic category of drugs in Japan > 1  Agents affecting nervous system and sensory organs > 12  Agents affecting peripheral nervous system > 122  Skeletal muscle relaxants > 1229  Others
  Drug groups > Musculo-skeletal system agent > DG02029  Muscle relaxant > DG01696  Peripherally-acting muscle relaxant > DG03117  Nondepolarizing neuromuscular blocking agent
  Drug groups > Musculo-skeletal system agent > DG01742  Quaternary ammonium compound type muscle relaxant
  Target-based classification of drugs > G Protein-coupled receptors > Rhodopsin family > Acetylcholine (muscarinic) > CHRM
  Target-based classification of drugs > Ion channels > Ligand-gated ion channels > Acetylcholine (nicotinic) > CHRN (neuronal type)
  New drug approvals in Japan [br08318.html] > Drugs with new active ingredients

## Comment
  Quaternary ammonium compound
  Therapeutic category: 1229
  ATC code: M03AC09
  Product: D00765<JP/US>

## Cross-references
  CAS: 119302-91-9
  PubChem: 7847830
  ChEBI: 8885
  LigandBox: D00765
  NIKKAJI: J444.080C
